Drug: Lithium carbonate (JP19/USP)
KEGG drug D00801
Also called: Eskalith (TN); Lithobid (TN)

## Properties
Formula: CO3. 2Li
Exact mass: 74.0168
Mol weight: 73.94

## Efficacy
Antimanic

## Diseases
Bipolar disorder, manic episodes

## Products
LITHIUM CARBONATE (A-S Medication Solutions), LITHIUM CARBONATE (A-S Medication Solutions), LITHIUM CARBONATE (Alembic Pharmaceuticals Limited), LITHIUM CARBONATE (Alembic Pharmaceuticals Limited), LITHIUM CARBONATE (Alembic Pharmaceuticals), LITHIUM CARBONATE (Alembic Pharmaceuticals), LITHIUM CARBONATE (American Health Packaging), LITHIUM CARBONATE (American Health Packaging), LITHIUM CARBONATE (American Health Packaging), LITHIUM CARBONATE (Aphena Pharma Solutions - Tennessee), LITHIUM CARBONATE (AvKARE), LITHIUM CARBONATE (Boswell Pharmacy Services LLC d/b/a BPS Wholesale), LITHIUM CARBONATE (Bryant Ranch Prepack), LITHIUM CARBONATE (Bryant Ranch Prepack), LITHIUM CARBONATE (Bryant Ranch Prepack), LITHIUM CARBONATE (Camber Pharmaceuticals), LITHIUM CARBONATE (Coupler LLC), LITHIUM CARBONATE (Coupler LLC), LITHIUM CARBONATE (Coupler LLC), LITHIUM CARBONATE (Glenmark Pharmaceuticals), LITHIUM CARBONATE (Glenmark Pharmaceuticals), LITHIUM CARBONATE (Glenmark Pharmaceuticals), LITHIUM CARBONATE (Heritage Pharmaceuticals Inc. d/b/a Avet Pharmaceuticals), LITHIUM CARBONATE (Hikma Pharmaceuticals USA), LITHIUM CARBONATE (Hikma Pharmaceuticals USA), LITHIUM CARBONATE (NCS HealthCare of KY), LITHIUM CARBONATE (PD-Rx Pharmaceuticals), LITHIUM CARBONATE (PD-Rx Pharmaceuticals), LITHIUM CARBONATE (PD-Rx Pharmaceuticals), LITHIUM CARBONATE (Proficient Rx LP), LITHIUM CARBONATE (REMEDYREPACK), LITHIUM CARBONATE (REMEDYREPACK), LITHIUM CARBONATE (REMEDYREPACK), LITHIUM CARBONATE (REMEDYREPACK), LITHIUM CARBONATE (REMEDYREPACK), LITHIUM CARBONATE (REMEDYREPACK), LITHIUM CARBONATE (REMEDYREPACK), LITHIUM CARBONATE (REMEDYREPACK), LITHIUM CARBONATE (Rising Pharma Holdings), LITHIUM CARBONATE (Rising Pharma Holdings), LITHIUM CARBONATE (Sun Pharmaceutical Industries)

## Classification
Anatomical Therapeutic Chemical (ATC) classification > N NERVOUS SYSTEM > N05 PSYCHOLEPTICS > N05A ANTIPSYCHOTICS > N05AN Lithium > N05AN01 Lithium
USP drug classification > Bipolar Agents > Mood Stabilizers > Lithium
Therapeutic category of drugs in Japan > 1  Agents affecting nervous system and sensory organs > 11  Agents affecting central nervous system > 117  Psychotropics > 1179  Others
Drugs listed in the Japanese Pharmacopoeia > Chemicals

## Comment
Same as: C07964
Therapeutic category: 1179
ATC code: N05AN01
Chemical structure group: DG00903
Product (DG00903): D00801<JP/US> D04749<US>

## Cross-references
CAS: 554-13-2
PubChem: 7847866
ChEBI: 6504
LigandBox: D00801
J-GLOBAL: J425A
